Cholesterol, Dietary (part 3 of 3)
Rattus norvegicus, Comparative Toxicogenomics Database, MeSH D002791

- Particulate Matter promotes the reaction [[Cholesterol, Dietary co-treated with NG-Nitroarginine Methyl Ester] results in decreased cholesterol homeostasis], in Blood (PMID 29423081)
- Particulate Matter promotes the reaction [[[Cholesterol, Dietary co-treated with NG-Nitroarginine Methyl Ester] results in decreased cholesterol homeostasis] which results in increased abundance of Cholesterol], in Blood (PMID 29423081)
- Cholesterol, Dietary affects cholesterol metabolic process, in Serum (PMID 33524448, 35654319, 35734936)
- [Cholesterol, Dietary affects cholesterol metabolic process] which results in decreased abundance of Cholesterol, HDL, in Serum (PMID 35734936)
- [Cholesterol, Dietary affects cholesterol metabolic process] which results in increased abundance of Cholesterol, in Serum (PMID 35654319, 35734936)
- [Cholesterol, Dietary affects cholesterol metabolic process] which results in increased abundance of Cholesterol, HDL, in Serum (PMID 33524448)
- [Cholesterol, Dietary affects cholesterol metabolic process] which results in increased abundance of Cholesterol, LDL, in Serum (PMID 33524448, 35654319, 35734936)
- [Dietary Fats co-treated with Cholesterol, Dietary co-treated with cyanoginosin LR] affects cholesterol metabolic process, in Plasma (PMID 34740672)
- [[Dietary Fats co-treated with Cholesterol, Dietary co-treated with cyanoginosin LR] affects cholesterol metabolic process] which results in increased abundance of Cholesterol, in Plasma (PMID 34740672)
- Lovastatin inhibits the reaction [[Cholesterol, Dietary affects cholesterol metabolic process] which results in decreased abundance of Cholesterol, HDL], in Serum (PMID 35734936)
- Lovastatin inhibits the reaction [[Cholesterol, Dietary affects cholesterol metabolic process] which results in increased abundance of Cholesterol], in Serum (PMID 35734936)
- Lovastatin inhibits the reaction [[Cholesterol, Dietary affects cholesterol metabolic process] which results in increased abundance of Cholesterol, LDL], in Serum (PMID 35734936)
- [Ozone co-treated with Cholesterol, Dietary] affects cholesterol metabolic process, in Serum (PMID 33524448)
- [[Ozone co-treated with Cholesterol, Dietary] affects cholesterol metabolic process] which results in increased abundance of Cholesterol, HDL, in Serum (PMID 33524448)
- [[Ozone co-treated with Cholesterol, Dietary] affects cholesterol metabolic process] which results in increased abundance of Cholesterol, LDL, in Serum (PMID 33524448)
- [Rosuvastatin Calcium co-treated with Piracetam] inhibits the reaction [[[Sodium Chloride, Dietary co-treated with Cholesterol, Dietary co-treated with Coconut Oil] affects cholesterol metabolic process] which results in increased abundance of Cholesterol], in Serum (PMID 28441890)
- Rosuvastatin Calcium inhibits the reaction [[[Sodium Chloride, Dietary co-treated with Cholesterol, Dietary co-treated with Coconut Oil] affects cholesterol metabolic process] which results in increased abundance of Cholesterol], in Serum (PMID 28441890)
- [Sodium Chloride, Dietary co-treated with Cholesterol, Dietary co-treated with Coconut Oil] affects cholesterol metabolic process, in Serum (PMID 28441890)
- [[Sodium Chloride, Dietary co-treated with Cholesterol, Dietary co-treated with Coconut Oil] affects cholesterol metabolic process] which results in increased abundance of Cholesterol, in Serum (PMID 28441890)
- withaferin A inhibits the reaction [[Cholesterol, Dietary affects cholesterol metabolic process] which results in decreased abundance of Cholesterol, HDL], in Serum (PMID 35734936)
- withaferin A inhibits the reaction [[Cholesterol, Dietary affects cholesterol metabolic process] which results in increased abundance of Cholesterol], in Serum (PMID 35734936)
- withaferin A inhibits the reaction [[Cholesterol, Dietary affects cholesterol metabolic process] which results in increased abundance of Cholesterol, LDL], in Serum (PMID 35734936)
- [Sodium Chloride, Dietary co-treated with Cholesterol, Dietary co-treated with Coconut Oil] results in decreased cognition (PMID 28441890)
- [Cholesterol, Dietary co-treated with Cholic Acid] results in increased creatine kinase activity, in Serum (PMID 33845646)
- zingerone inhibits the reaction [[Cholesterol, Dietary co-treated with Cholic Acid] results in increased creatine kinase activity], in Serum (PMID 33845646)
- Cholesterol, Dietary affects glucagon secretion, in Serum (PMID 33524448)
- [Cholesterol, Dietary affects glucagon secretion] which results in increased abundance of Glucagon, in Serum (PMID 33524448)
- Cholesterol, Dietary affects glutathione metabolic process, in Liver (PMID 35734936)
- [Cholesterol, Dietary affects glutathione metabolic process] which results in decreased abundance of Glutathione, in Liver (PMID 35734936)
- [Cholesterol, Dietary co-treated with Cholic Acid] affects glutathione metabolic process, in Plasma (PMID 33845646)
- [Cholesterol, Dietary co-treated with Cholic Acid] affects glutathione metabolic process, in Heart (PMID 33845646)
- [[Cholesterol, Dietary co-treated with Cholic Acid] affects glutathione metabolic process] which results in decreased abundance of Glutathione, in Plasma (PMID 33845646)
- [[Cholesterol, Dietary co-treated with Cholic Acid] affects glutathione metabolic process] which results in decreased abundance of Glutathione, in Heart (PMID 33845646)
- Lovastatin inhibits the reaction [[Cholesterol, Dietary affects glutathione metabolic process] which results in decreased abundance of Glutathione], in Liver (PMID 35734936)
- withaferin A inhibits the reaction [[Cholesterol, Dietary affects glutathione metabolic process] which results in decreased abundance of Glutathione], in Liver (PMID 35734936)
- zingerone inhibits the reaction [[[Cholesterol, Dietary co-treated with Cholic Acid] affects glutathione metabolic process] which results in decreased abundance of Glutathione], in Plasma (PMID 33845646)
- zingerone inhibits the reaction [[[Cholesterol, Dietary co-treated with Cholic Acid] affects glutathione metabolic process] which results in decreased abundance of Glutathione], in Heart (PMID 33845646)
- [Cholesterol, Dietary co-treated with Cholic Acid] results in decreased glutathione peroxidase activity, in Erythrocytes (PMID 33845646)
- [Cholesterol, Dietary co-treated with Cholic Acid] results in decreased glutathione peroxidase activity, in Heart (PMID 33845646)
- Cholesterol, Dietary results in decreased glutathione peroxidase activity, in Liver (PMID 35734936)
- Lovastatin inhibits the reaction [Cholesterol, Dietary results in decreased glutathione peroxidase activity], in Liver (PMID 35734936)
- withaferin A inhibits the reaction [Cholesterol, Dietary results in decreased glutathione peroxidase activity], in Liver (PMID 35734936)
- zingerone inhibits the reaction [[Cholesterol, Dietary co-treated with Cholic Acid] results in decreased glutathione peroxidase activity], in Erythrocytes (PMID 33845646)
- zingerone inhibits the reaction [[Cholesterol, Dietary co-treated with Cholic Acid] results in decreased glutathione peroxidase activity], in Heart (PMID 33845646)
- [Cholesterol, Dietary co-treated with Dietary Fats] results in increased inflammatory response, in Liver (PMID 34740672)
- Cholesterol, Dietary results in increased inflammatory response, in Liver (PMID 35734936)
- cyanoginosin LR affects the reaction [[Cholesterol, Dietary co-treated with Dietary Fats] results in increased inflammatory response], in Liver (PMID 34740672)
- Lovastatin inhibits the reaction [Cholesterol, Dietary results in increased inflammatory response], in Liver (PMID 35734936)
- withaferin A inhibits the reaction [Cholesterol, Dietary results in increased inflammatory response], in Liver (PMID 35734936)
- Cholesterol, Dietary results in increased L-aspartate:2-oxoglutarate aminotransferase activity, in Serum (PMID 33524448)
- Ozone affects the reaction [Cholesterol, Dietary results in increased L-aspartate:2-oxoglutarate aminotransferase activity], in Serum (PMID 33524448)
- Cholesterol, Dietary results in increased lipase activity, in Serum (PMID 33524448)
- [Ozone co-treated with Cholesterol, Dietary] results in increased lipase activity, in Serum (PMID 33524448)
- Cholesterol, Dietary affects lipid catabolic process, in Serum (PMID 35734936)
- [Cholesterol, Dietary affects lipid catabolic process] which results in increased abundance of Thiobarbituric Acid Reactive Substances, in Serum (PMID 35734936)
- [Dietary Fats co-treated with Cholesterol, Dietary] results in increased lipid catabolic process, in Cerebral Cortex (PMID 28734741)
- Donepezil inhibits the reaction [[Dietary Fats co-treated with Cholesterol, Dietary] results in increased lipid catabolic process], in Cerebral Cortex (PMID 28734741)
- Lovastatin inhibits the reaction [[Cholesterol, Dietary affects lipid catabolic process] which results in increased abundance of Thiobarbituric Acid Reactive Substances], in Serum (PMID 35734936)
- Probucol inhibits the reaction [[Dietary Fats co-treated with Cholesterol, Dietary] results in increased lipid catabolic process], in Cerebral Cortex (PMID 28734741)
- thymoquinone inhibits the reaction [[Dietary Fats co-treated with Cholesterol, Dietary] results in increased lipid catabolic process], in Cerebral Cortex (PMID 28734741)
- Triolein inhibits the reaction [[Dietary Fats co-treated with Cholesterol, Dietary] results in increased lipid catabolic process], in Cerebral Cortex (PMID 28734741)
- withaferin A inhibits the reaction [[Cholesterol, Dietary affects lipid catabolic process] which results in increased abundance of Thiobarbituric Acid Reactive Substances], in Serum (PMID 35734936)
- Cholesterol, Dietary results in increased lipid droplet formation, in Liver (PMID 35654319)
- Cholesterol, Dietary results in decreased lipid homeostasis, in Plasma (PMID 15670042)
- [Cholesterol, Dietary results in decreased lipid homeostasis] which results in increased abundance of Cholesterol, in Plasma (PMID 15670042)
- [Cholesterol, Dietary results in decreased lipid homeostasis] which results in increased abundance of Triglycerides, in Plasma (PMID 15670042)
- [Cholesterol, Dietary co-treated with Cholic Acid] affects lipid metabolic process, in Plasma (PMID 33845646)
- [[Cholesterol, Dietary co-treated with Cholic Acid] affects lipid metabolic process] which results in increased abundance of Fatty Acids, Nonesterified, in Plasma (PMID 33845646)
- [[Cholesterol, Dietary co-treated with Cholic Acid] affects lipid metabolic process] which results in increased abundance of Triglycerides, in Plasma (PMID 33845646)
- zingerone inhibits the reaction [[[Cholesterol, Dietary co-treated with Cholic Acid] affects lipid metabolic process] which results in increased abundance of Fatty Acids, Nonesterified], in Plasma (PMID 33845646)
- zingerone inhibits the reaction [[[Cholesterol, Dietary co-treated with Cholic Acid] affects lipid metabolic process] which results in increased abundance of Triglycerides], in Plasma (PMID 33845646)
- [Cholesterol, Dietary co-treated with Cholic Acid] results in increased lipid oxidation, in Plasma (PMID 33845646)
- [Cholesterol, Dietary co-treated with Cholic Acid] results in increased lipid oxidation, in Heart (PMID 33845646)
- [[Cholesterol, Dietary co-treated with Cholic Acid] results in increased lipid oxidation] which results in increased abundance of Lipid Peroxides, in Plasma (PMID 33845646)
- [[Cholesterol, Dietary co-treated with Cholic Acid] results in increased lipid oxidation] which results in increased abundance of Lipid Peroxides, in Heart (PMID 33845646)
- [[Cholesterol, Dietary co-treated with Cholic Acid] results in increased lipid oxidation] which results in increased abundance of Thiobarbituric Acid Reactive Substances, in Plasma (PMID 33845646)
- [[Cholesterol, Dietary co-treated with Cholic Acid] results in increased lipid oxidation] which results in increased abundance of Thiobarbituric Acid Reactive Substances, in Heart (PMID 33845646)
- zingerone inhibits the reaction [[[Cholesterol, Dietary co-treated with Cholic Acid] results in increased lipid oxidation] which results in increased abundance of Lipid Peroxides], in Plasma (PMID 33845646)
- zingerone inhibits the reaction [[[Cholesterol, Dietary co-treated with Cholic Acid] results in increased lipid oxidation] which results in increased abundance of Lipid Peroxides], in Heart (PMID 33845646)
- zingerone inhibits the reaction [[[Cholesterol, Dietary co-treated with Cholic Acid] results in increased lipid oxidation] which results in increased abundance of Thiobarbituric Acid Reactive Substances], in Plasma (PMID 33845646)
- zingerone inhibits the reaction [[[Cholesterol, Dietary co-treated with Cholic Acid] results in increased lipid oxidation] which results in increased abundance of Thiobarbituric Acid Reactive Substances], in Heart (PMID 33845646)
- alpha-Linolenic Acid inhibits the reaction [[Cholesterol, Dietary co-treated with NG-Nitroarginine Methyl Ester] affects lipoprotein metabolic process], in Blood (PMID 29423081)
- [Cholesterol, Dietary co-treated with NG-Nitroarginine Methyl Ester] affects lipoprotein metabolic process, in Blood (PMID 29423081)
- Particulate Matter promotes the reaction [[Cholesterol, Dietary co-treated with NG-Nitroarginine Methyl Ester] affects lipoprotein metabolic process], in Blood (PMID 29423081)
- Piracetam inhibits the reaction [[Sodium Chloride, Dietary co-treated with Cholesterol, Dietary co-treated with Coconut Oil] results in decreased locomotion involved in locomotory behavior] (PMID 28441890)
- [Rosuvastatin Calcium co-treated with Piracetam] inhibits the reaction [[Sodium Chloride, Dietary co-treated with Cholesterol, Dietary co-treated with Coconut Oil] results in decreased locomotion involved in locomotory behavior] (PMID 28441890)
- Rosuvastatin Calcium inhibits the reaction [[Sodium Chloride, Dietary co-treated with Cholesterol, Dietary co-treated with Coconut Oil] results in decreased locomotion involved in locomotory behavior] (PMID 28441890)
- [Sodium Chloride, Dietary co-treated with Cholesterol, Dietary co-treated with Coconut Oil] results in decreased locomotion involved in locomotory behavior (PMID 28441890)
- Cholesterol, Dietary results in increased necrotic cell death, in Liver (PMID 33524448, 35734936)
- Lovastatin inhibits the reaction [Cholesterol, Dietary results in increased necrotic cell death], in Liver (PMID 35734936)
- withaferin A inhibits the reaction [Cholesterol, Dietary results in increased necrotic cell death], in Liver (PMID 35734936)
- [alpha-Linolenic Acid results in increased negative regulation of response to nutrient levels] results in decreased susceptibility to [Cholesterol, Dietary co-treated with NG-Nitroarginine Methyl Ester], in Brain, Blood Vessels (PMID 29423081)
- Cholesterol, Dietary affects nitric oxide metabolic process, in Monocytes (PMID 35734936)
- [Cholesterol, Dietary affects nitric oxide metabolic process] which results in increased abundance of Nitric Oxide, in Monocytes (PMID 35734936)
- Lovastatin inhibits the reaction [[Cholesterol, Dietary affects nitric oxide metabolic process] which results in increased abundance of Nitric Oxide], in Monocytes (PMID 35734936)
- withaferin A inhibits the reaction [[Cholesterol, Dietary affects nitric oxide metabolic process] which results in increased abundance of Nitric Oxide], in Monocytes (PMID 35734936)
- alpha-Linolenic Acid inhibits the reaction [[Cholesterol, Dietary co-treated with NG-Nitroarginine Methyl Ester] results in increased positive regulation of multicellular organism growth], in Body Regions (PMID 29423081)
- alpha-Linolenic Acid promotes the reaction [Particulate Matter inhibits the reaction [[Cholesterol, Dietary co-treated with NG-Nitroarginine Methyl Ester] results in increased positive regulation of multicellular organism growth]], in Body Regions (PMID 29423081)
- [Cholesterol, Dietary co-treated with NG-Nitroarginine Methyl Ester] results in increased positive regulation of multicellular organism growth, in Body Regions (PMID 29423081)
- Particulate Matter inhibits the reaction [[Cholesterol, Dietary co-treated with NG-Nitroarginine Methyl Ester] results in increased positive regulation of multicellular organism growth], in Body Regions (PMID 29423081)
- Particulate Matter promotes the reaction [alpha-Linolenic Acid inhibits the reaction [[Cholesterol, Dietary co-treated with NG-Nitroarginine Methyl Ester] results in increased positive regulation of multicellular organism growth]], in Body Regions (PMID 29423081)
- Cholesterol, Dietary results in increased positive regulation of platelet activation, in Blood Platelets (PMID 15670042)
- alpha-Linolenic Acid inhibits the reaction [[Particulate Matter results in increased positive regulation of response to nutrient levels] results in increased susceptibility to [Cholesterol, Dietary co-treated with NG-Nitroarginine Methyl Ester]], in Brain, Blood Vessels (PMID 29423081)
- [Particulate Matter results in increased positive regulation of response to nutrient levels] results in increased susceptibility to [Cholesterol, Dietary co-treated with NG-Nitroarginine Methyl Ester], in Brain, Blood Vessels (PMID 29423081)
- Cholesterol, Dietary results in increased prostaglandin-endoperoxide synthase activity, in Monocytes (PMID 35734936)
- Lovastatin inhibits the reaction [Cholesterol, Dietary results in increased prostaglandin-endoperoxide synthase activity], in Monocytes (PMID 35734936)
- withaferin A inhibits the reaction [Cholesterol, Dietary results in increased prostaglandin-endoperoxide synthase activity], in Monocytes (PMID 35734936)
- Cholesterol, Dietary affects prostaglandin metabolic process, in Monocytes (PMID 35734936)
- [Cholesterol, Dietary affects prostaglandin metabolic process] which results in increased abundance of Dinoprostone, in Monocytes (PMID 35734936)
- Lovastatin inhibits the reaction [[Cholesterol, Dietary affects prostaglandin metabolic process] which results in increased abundance of Dinoprostone], in Monocytes (PMID 35734936)
- withaferin A inhibits the reaction [[Cholesterol, Dietary affects prostaglandin metabolic process] which results in increased abundance of Dinoprostone], in Monocytes (PMID 35734936)
- [Cholesterol, Dietary co-treated with Cholic Acid] results in decreased superoxide dismutase activity, in Erythrocytes (PMID 33845646)
- [Cholesterol, Dietary co-treated with Cholic Acid] results in decreased superoxide dismutase activity, in Heart (PMID 33845646)
- Cholesterol, Dietary results in decreased superoxide dismutase activity, in Liver (PMID 35734936)
- Lovastatin inhibits the reaction [Cholesterol, Dietary results in decreased superoxide dismutase activity], in Liver (PMID 35734936)
- withaferin A inhibits the reaction [Cholesterol, Dietary results in decreased superoxide dismutase activity], in Liver (PMID 35734936)
- zingerone inhibits the reaction [[Cholesterol, Dietary co-treated with Cholic Acid] results in decreased superoxide dismutase activity], in Erythrocytes (PMID 33845646)
- zingerone inhibits the reaction [[Cholesterol, Dietary co-treated with Cholic Acid] results in decreased superoxide dismutase activity], in Heart (PMID 33845646)
- Cholesterol, Dietary results in increased triglyceride biosynthetic process, in Plasma (PMID 27239252)
- [Rutin co-treated with Cholesterol, Dietary] results in increased triglyceride biosynthetic process, in Plasma (PMID 27239252)
- alpha-Linolenic Acid inhibits the reaction [[Cholesterol, Dietary co-treated with NG-Nitroarginine Methyl Ester] results in decreased triglyceride homeostasis], in Blood (PMID 29423081)
- alpha-Linolenic Acid inhibits the reaction [[[Cholesterol, Dietary co-treated with NG-Nitroarginine Methyl Ester] results in decreased triglyceride homeostasis] which results in increased abundance of Triglycerides], in Blood (PMID 29423081)
- [Cholesterol, Dietary co-treated with NG-Nitroarginine Methyl Ester] results in decreased triglyceride homeostasis, in Blood (PMID 29423081)
- [[Cholesterol, Dietary co-treated with NG-Nitroarginine Methyl Ester] results in decreased triglyceride homeostasis] which results in increased abundance of Triglycerides, in Blood (PMID 29423081)
- [cocoa butter co-treated with Cholesterol, Dietary co-treated with Cholates] results in decreased triglyceride homeostasis, in Liver (PMID 25814186)
- [[cocoa butter co-treated with Cholesterol, Dietary co-treated with Cholates] results in decreased triglyceride homeostasis] which results in increased abundance of Triglycerides, in Liver (PMID 25814186)
- Particulate Matter promotes the reaction [[Cholesterol, Dietary co-treated with NG-Nitroarginine Methyl Ester] results in decreased triglyceride homeostasis], in Blood (PMID 29423081)
- Particulate Matter promotes the reaction [[[Cholesterol, Dietary co-treated with NG-Nitroarginine Methyl Ester] results in decreased triglyceride homeostasis] which results in increased abundance of Triglycerides], in Blood (PMID 29423081)
- Cholesterol, Dietary affects triglyceride metabolic process, in Serum (PMID 35654319, 35734936)
- [Cholesterol, Dietary affects triglyceride metabolic process] which results in increased abundance of Triglycerides, in Serum (PMID 35654319, 35734936)
- [Dietary Fats co-treated with Cholesterol, Dietary co-treated with cyanoginosin LR] affects triglyceride metabolic process, in Plasma (PMID 34740672)
- [[Dietary Fats co-treated with Cholesterol, Dietary co-treated with cyanoginosin LR] affects triglyceride metabolic process] which results in increased abundance of Triglycerides, in Plasma (PMID 34740672)
- Lovastatin inhibits the reaction [[Cholesterol, Dietary affects triglyceride metabolic process] which results in increased abundance of Triglycerides], in Serum (PMID 35734936)
- withaferin A inhibits the reaction [[Cholesterol, Dietary affects triglyceride metabolic process] which results in increased abundance of Triglycerides], in Serum (PMID 35734936)
- Cholesterol, Dietary results in increased vacuole organization, in Liver, Blood Vessels (PMID 33524448)
- Cholesterol, Dietary results in increased white fat cell differentiation, in Epididymis (PMID 27019295)
- oleuropein inhibits the reaction [Cholesterol, Dietary results in increased white fat cell differentiation], in Epididymis (PMID 27019295)
